Combined immunodeficiency and megaloblastic anemia with or without hyperhomocysteinemia
KEGG disease H02761
Category: Inherited metabolic disorder

Combined immunodeficiency and megaloblastic anemia with or without hyperhomocysteinemia (CIMAH) is a severe combined immunodeficiency resulting from MTHFD1 mutations. Variable phenotypes, including megaloblastic anemia, atypical hemolytic uremic syndrome, hyperhomocysteinemia, microangiopathy, infections and autoimmune diseases have been reported. MTHFD1 is a trifunctional enzyme that functions in the cytoplasmic folate cycle.

## Genes
* (CIMAH) MTHFD1 (methylenetetrahydrofolate dehydrogenase, cyclohydrolase and formyltetrahydrofolate synthetase 1)

## Classification
* Human diseases in ICD-11 classification > 03 Diseases of the blood or blood-forming organs > Anaemias or other erythrocyte disorders > Nutritional or metabolic anaemias > 3A02  Folate deficiency anaemia
* Human diseases in ICD-11 classification > 05 Endocrine, nutritional or metabolic diseases > Metabolic disorders > Disorders of metabolite absorption or transport > 5C63  Disorders of vitamin or non-protein cofactor absorption or transport

## Cross-references
* ICD-11: 3A02.Y 5C63.1
* OMIM: 617780

## References
* Burda P et al. Characterization and review of MTHFD1 deficiency: four new patients, cellular delineation and response to folic and folinic acid treatment. J Inherit Metab Dis 38:863-72 (2015) doi:10.1007/s10545-015-9810-3
* Bidla G et al. Biochemical analysis of patients with mutations in MTHFD1 and a diagnosis of methylenetetrahydrofolate dehydrogenase 1 deficiency. Mol Genet Metab 130:179-182 (2020) doi:10.1016/j.ymgme.2020.04.008
